Organism: Homo sapiens
Source: Phospho.ELM

Substrates and sites (1):
- DPYSL2 (dihydropyrimidinase like 2): T555 QIDDNIPRRTTQRIVAPPGGR; PMID 10818093

Kinase or kinase group: ROCK2 (Rho associated coiled-coil containing protein kinase 2)
